Progesterone receptor-Grb2 interaction is associated with better outcomes in breast cancer.
Source: Biofactoid, through Pathway Commons. Organism: Homo sapiens.
These relations were computed from reaction records, so a cited paper may support only one of the underlying steps.

Network:
- Each of BMX, CRK, CRKL, CTTN, GRB2, HCK, ITK, LCK, LYN, PCNT interacts with PGR.
- PGR interacts with PI3, PPP1R13B, VAV2, VAV3, YES1; SORBS1 [PMID 12650714]; SRC [PMID 12612073, 12650714, 15601848, 15937332].

Genes (18): BMX, CRK, CRKL, CTTN, GRB2, HCK, ITK, LCK, LYN, PCNT, PGR, PI3, PPP1R13B, SORBS1, SRC, VAV2, VAV3, YES1